general transcription factor 3C polypeptide 3 (transcription factor C subunit 4)
KEGG ortholog K15201
Symbol: GTP3C3, TFC4

## Diseases
- Neurodevelopmental disorder with dysmorphic facies (H02535)

## Functional classification
- KEGG Orthology (KO) > Brite Hierarchies > Protein families: genetic information processing > Transcription machinery
- Transcription machinery > Eukaryotic type > RNA polymerase III system > Basal transcription factors > TFIIIC
- Transcription machinery > Eukaryotic type > RNA polymerase III system > Basal transcription factors > TFIIIC, fungi type

## Genes in model organisms
- Homo sapiens (human): GTF3C3
- Mus musculus (house mouse): Gtf3c3
- Drosophila melanogaster (fruit fly): CG8950
- Caenorhabditis elegans (nematode): tftc-3
- Saccharomyces cerevisiae (budding yeast): TFC4
- Arabidopsis thaliana (thale cress): AT1G17680
- Rattus norvegicus (rat): Gtf3c3
- Danio rerio (zebrafish): gtf3c3
- Schizosaccharomyces pombe (fission yeast): sfc4
- Oryza sativa japonica (Japanese rice): 4350254

## References
- Marck C et al. The TFIIIB-assembling subunit of yeast transcription factor TFIIIC has both tetratricopeptide repeats and basic helix-loop-helix motifs. Proc Natl Acad Sci U S A 90:4027-31 (1993) PMID:8387209
- Zhan Y et al. Death effector domain-containing proteins DEDD and FLAME-3 form nuclear complexes with the TFIIIC102 subunit of human transcription factor IIIC. Cell Death Differ 9:439-47 (2002) doi:10.1038/sj/cdd/4401038
